Mephentermine Drug Metabolism Action Pathway (PW145397)

Organism: Homo sapiens
Category: Drug Action

Compounds and other labels in the diagram:
Mephentermine